Tyrosine 3-monooxygenase (gene TH, UniProt P07101, HMDBP00273, locus 11p15.5); also called TH, Tyrosine 3-hydroxylase

Organism: Homo sapiens
Type: enzyme
EC: 1.14.16.2
General function: Involved in monooxygenase activity
Specific function: Plays an important role in the physiology of adrenergic neurons.
Domains: Biopterin_H (PF00351), TOH_N (PF12549)

Reactions
reaction R01815 (experimental data)

Associated metabolites
L-Dopa; L-Tyrosine (PMID 17604359, 17451064, 17520326, 17561836, 17578016, 11752352); Tetrahydrobiopterin (PMID 12641743); Dihydrobiopterin (PMID 9753429); DL-Dopa; Fe2+; Oxygen; Water; 4a-Hydroxytetrahydrobiopterin; L-Phenylalanine (PMID 1973034, 16581181, 12565907, 6621777, 9642259, 11752352); Metyrosine (PMID 17374, 15710413, 1168577, 7409209, 11752352); 4a-Carbinolamine tetrahydrobiopterin

Pathways
Alcoholism (map05034); Amphetamine addiction (map05031); Aromatic L-Aminoacid Decarboxylase Deficiency (SMP00170); Cocaine addiction (map05030); dopamine biosynthesis; Dopaminergic synapse (map04728); Parkinson disease (map05012); Tyrosine hydroxylase deficiency (SMP00497); Tyrosine metabolism (map00350); Tyrosine metabolism (map00350); Tyrosine metabolism (map00350)

Gene Ontology
Biological process: response to zinc ion; cellular nitrogen compound metabolic process; cellular response to glucose stimulus; fatty acid metabolic process; response to ethanol; cellular response to drug; neurotransmitter biosynthetic process; response to hypoxia; locomotory behavior; response to lipopolysaccharide; heart morphogenesis; response to estradiol stimulus; sensory perception of sound; visual perception; response to corticosterone stimulus; response to herbicide; sphingolipid metabolic process; response to light stimulus; memory; response to peptide hormone stimulus; learning; norepinephrine biosynthetic process; pigmentation; cellular response to growth factor stimulus; response to nutrient levels; response to electrical stimulus; mating behavior; phthalate metabolic process; response to salt stress; isoquinoline alkaloid metabolic process; regulation of heart contraction; eating behavior; multicellular organismal aging; phytoalexin metabolic process; response to pyrethroid; synaptic vesicle amine transport; response to activity; cellular response to manganese ion; cellular response to nicotine; response to amphetamine; social behavior; embryonic camera-type eye morphogenesis; cerebral cortex development; epinephrine biosynthetic process; circadian sleep/wake cycle; dopamine biosynthetic process from tyrosine; eye photoreceptor cell development; response to ether; response to water deprivation; synaptic transmission, dopaminergic; terpene metabolic process
Cellular component: cytosol; mitochondrion; nucleus; dendrite; perikaryon; neuron projection; synaptic vesicle; terminal button; internal side of plasma membrane; smooth endoplasmic reticulum; melanosome membrane
Function: ion binding; cation binding; metal ion binding; binding; catalytic activity; transition metal ion binding; oxidoreductase activity; iron ion binding; monooxygenase activity; tyrosine 3-monooxygenase activity; oxidoreductase activity, acting on paired donors, with incorporation or reduction of molecular oxygen, reduced pteridine as one donor, and incorporation of one atom of oxygen
Molecular function: ferrous iron binding; oxygen binding; amino acid binding; ferric iron binding; tetrahydrobiopterin binding; dopamine binding; tyrosine 3-monooxygenase activity
Process: metabolic process; cellular metabolic process; oxidation reduction; cellular amino acid and derivative metabolic process; cellular amino acid metabolic process; cellular amino acid derivative metabolic process; cellular biogenic amine metabolic process; catecholamine metabolic process; catecholamine biosynthetic process; aromatic amino acid family metabolic process

References
PMID 15489334, PMID 16554811, PMID 10391209, PMID 2887169, PMID 2882428, PMID 2888085, PMID 2902075, PMID 2892893, PMID 2896667, PMID 7814018, PMID 7789962, PMID 8528210, PMID 8817341, PMID 9613851, PMID 9754624, PMID 9703425, PMID 11246459